# RHBDF2
Organism: Homo sapiens
Identifier: Q6PJF5
Protein name: Inactive rhomboid protein 2

Regulation collected from pathway and interaction resources:
ADAM17 (Disintegrin and metalloproteinase domain-containing protein 17) acts on RHBDF2 [CellTalkDB; PMID 28104813]
FOXP3 (Forkhead box protein P3) regulates transcription of RHBDF2 [HTRIdb; PMID 20554955]

Intercellular roles and location: cell surface, intracellular, ligand regulator, plasma membrane, plasma membrane transmembrane, receptor, transmembrane